Receptor: LRRC4B
Organism: Homo sapiens
Protein name: Leucine-rich repeat-containing protein 4B

Ligands in cell-cell communication lists:
1. PTPRF (Receptor-type tyrosine-protein phosphatase F): listed by Baccin 2019 (via LIANA), ConnectomeDB2025, OmniPath ligrecextra; most lists have ligand and receptor the other way round; inferred from the human pair; PMID 20139422, 23345436, 19467332
2. PTPRS (Receptor-type tyrosine-protein phosphatase S): listed by Cellinker (via LIANA), ConnectomeDB2025; most lists have ligand and receptor the other way round; inferred from the human pair; PMID 20139422, 23345436
3. BTN3A1 (Butyrophilin subfamily 3 member A1): listed by Cellinker (via LIANA)
4. BTN3A2 (Butyrophilin subfamily 3 member A2): listed by Cellinker (via LIANA)
5. BTN3A3 (Butyrophilin subfamily 3 member A3): listed by Cellinker (via LIANA)
6. PTPRD (Receptor-type tyrosine-protein phosphatase delta): listed by ConnectomeDB2025; most lists have ligand and receptor the other way round; inferred from the human pair; PMID 23345436